HIF-driven SF3B1 induces KHK-C to enforce fructolysis and heart disease
HIF-driven SF3B1 induces KHK-C to enforce fructolysis and heart disease. Peter Mirtschink, et al. Nature. 2015 Jun 25;522(7557):444-449. PMC4783869, F7

In this model, pathologic stress leads to increased expression of HIF1α and HIF1α-dependent activation of genes encoding glycolytic enzymes and the splicing factor SF3B1. SF3B1, in turn, assembles at the branch-point sequence upstream of exon 3C of KHK pre-mRNA leading to an inclusion of this exon and KHK-C protein production. This shift in isoform expression from KHK-A to KHK-C in response to HIF1α–SF3B1 pathway activation drives KHK-C-dependent fructose uptake via stimulation of GLUT5 expression, the conversion of fructose to fructose-1-phosphate (F1P) and contributes simultaneously to the activation of glucose uptake and metabolism through a yet-to-be-determined mechanism. The model holds that the unrestrained conversion of fructose to F1P by KHK-C limits ATP levels, thereby alleviating potential allosteric inhibition of phosphofructokinase (PFK) by ATP to maintain a high glycolytic flux. F1P is further metabolized to dehydroxyacetone phosphate (DHAP) and glyceraldehyde (GA). While DHAP serves as a precursor for glycerol synthesis, GA can be further converted to glyceraldehyde-3-phosphate (G3P), a key glycolytic intermediate. G3P can be channelled into the non-oxidative pentose phosphate pathway (PPP) supporting nucleic and amino acid biosynthesis. This metabolic constellation, created by the activation of the HIF1α–SF3B1–KHK-C axis, increases macromolecular biosynthetic capacity essential for hypertrophic growth, steatosis and cardiac dysfunction. HKII and F-1,6-BP denotes hexokinase II and fructose-1,6-bisphosphate, respectively.
